Ncor1 (MGI:MGI:1349717)
GO-CAM causal activity model. Organism: Mus musculus.

Annotated activities:
- Ncor1 has DNA binding [PMID 14980219, PMID 15681609]
- Ncor1 has chromatin binding [PMID 17392792]
- Ncor1 has histone deacetylase regulator activity [PMID 15695367, PMID 19037247]
- Ncor1 acts causally upstream of or within regulation of thyroid hormone receptor signaling pathway [PMID 24550004]
- Ncor1 acts causally upstream of or within definitive erythrocyte differentiation (occurs in liver; results in acquisition of features of erythrocyte) [PMID 11030619]
- Ncor1 acts causally upstream of or within thalamus development (results in development of thalamus) [PMID 11030619]
- Ncor1 acts causally upstream of or within cholesterol homeostasis [PMID 19052228]
- Ncor1 acts causally upstream of or within negative regulation of transcription by RNA polymerase II (occurs in liver) [PMID 11328825]
- Ncor1 acts causally upstream of or within CD4-positive, CD25-positive, alpha-beta regulatory T cell differentiation (results in acquisition of features of double-positive, alpha-beta thymocyte) [PMID 11030619]
- Ncor1 acts causally upstream of or within negative regulation of transcription by RNA polymerase II [PMID 11030619, PMID 16030140, PMID 16421255, PMID 7566114]
- Ncor1 acts causally upstream of or within cellular response to Thyroglobulin triiodothyronine [PMID 24550004]
- Ncor1 acts causally upstream of or within negative regulation of DNA-templated transcription [PMID 15681609, PMID 15695367]
- Ncor1 acts causally upstream of or within regulation of transcription by RNA polymerase II [PMID 19052228]
- Ncor1 acts causally upstream of or within regulation of multicellular organism growth [PMID 19037247]
- Ncor1 acts causally upstream of or within circadian regulation of gene expression [PMID 19037247]
- Ncor1 acts causally upstream of or within negative regulation of phosphatidylinositol 3-kinase/protein kinase B signal transduction [PMID 17606624]
- Ncor1 acts causally upstream of or within negative regulation of transcription by RNA polymerase II (occurs in macrophage) [PMID 19299558]
- Ncor1 has nuclear receptor binding [PMID 7760852, PMID 8961273]
- Ncor1 has nuclear receptor binding; input Thrb [PMID 19052228]
- Ncor1 has nuclear receptor binding; input Nr1h3 [PMID 19052228]
- Ncor1 has protein binding; input Hdac3 [PMID 19037247]
- Ncor1 has protein binding; input Sin3b [PMID 9139821]
- Ncor1 has protein binding; input Runx1t1 [PMID 16227606]
- Ncor1 has protein binding; input Cbfa2t2 [PMID 16227606]
- Ncor1 has protein binding; input Pias3 [PMID 16421255]
- Ncor1 has protein binding; input Ski [PMID 10049357]
- Ncor1 has protein binding; input Pik3r1 [PMID 17606624]
- Ncor1 has sequence-specific DNA binding; input Gfap; occurs in telencephalon [PMID 17928865]
- Ncor1 has sequence-specific DNA binding; input Dcx; occurs in telencephalon [PMID 17928865]
- Ncor1 has transcription corepressor activity [GO_REF:0000008, PMID 11030619, PMID 7566114]
Other statements:
- Ncor1 (located in cytoplasm) [PMID 17606624]
- Ncor1 (located in nucleus) [GO_REF:0000008]
- Ncor1 (located in nucleus) [PMID 11092755]
- Ncor1 (located in nucleus) [PMID 16030140]
- Ncor1 (located in nucleus) [PMID 17606624]
- Ncor1 (located in nucleus) [PMID 19052228]
- Ncor1 (part of transcription regulator complex) [PMID 17182846]
- Ncor1 (part of transcription repressor complex) [PMID 17182846]